Reaction: Homoeriodictyol chalcone <=> Homoeriodictyol
KEGG reaction R07992

[Equation]
Homoeriodictyol chalcone <=> Homoeriodictyol

[Compounds]
* Homoeriodictyol (C09756, C16H14O6)
* Homoeriodictyol chalcone (C16405, C16H14O6)

[Substrate-product pairs]
* Homoeriodictyol / Homoeriodictyol chalcone (RC00718)

[Pathways]
* Flavonoid biosynthesis (map00941)
